A biochemical reaction

[Equation]
3-Deoxy-D-manno-octulosonate 8-phosphate + H2O <=> 3-Deoxy-D-manno-octulosonate + Orthophosphate

[Compounds]
- H2O (C00001, H2O)
- Orthophosphate (C00009, H3PO4)
- 3-Deoxy-D-manno-octulosonate (C01187, C8H14O8)
- 3-Deoxy-D-manno-octulosonate 8-phosphate (C04478, C8H15O11P)

[Substrate-product pairs]
- 3-Deoxy-D-manno-octulosonate / 3-Deoxy-D-manno-octulosonate 8-phosphate (RC00017)

[Pathways]
- Biosynthesis of various nucleotide sugars (map00541)
- Metabolic pathways (map01100)
- Biosynthesis of nucleotide sugars (map01250)

[Modules]
- CMP-KDO biosynthesis, ribulose-5P => CMP-KDO (M00063)

The reaction described above: 3-deoxy-D-manno-octulosonate-8-phosphate 8-phosphohydrolase
KEGG reaction R03350

[Enzymes]
- 3-deoxy-manno-octulosonate-8-phosphatase (EC 3.1.3.45)

[Orthologs]
- 3-deoxy-D-manno-octulosonate 8-phosphate phosphatase (KDO 8-P phosphatase) (kdsC, K03270): E. coli kdsC

[Cross-references]
- RHEA: 11503
